ICMT (Homo sapiens): relations recorded in Comparative Toxicogenomics Database
Pathway Commons computed the links between genes from records about chemicals. Many just mean that two genes share a chemical or a treatment in the cited papers.

ICMT has its expression controlled by PIK3CA [PMID 20453058].
ICMT is affected by 2,3,7,8-tetrachlorodibenzodioxine [PMID 21570461, 22574217]; 2-methylcholine [PMID 21179406]; CGP 52608 [PMID 28238834]; Copper [PMID 20971185]; Enterolactone [PMID 19167446]; Lactic Acid [PMID 30851411]; N(alpha)-methyl-L-tryptophan [PMID 31054353]; Resveratrol [PMID 23557933]; Salinomycin [PMID 19682730]; aflatoxin B1 [PMID 22100608, 27153756, 30157460]; all-trans-retinoic acid [PMID 33167477]; aristolochic acid A [PMID 33212167]; benzo[a]pyrene [PMID 27901495]; bisphenol A [PMID 31601247]; cobalt dichloride [PMID 19320972]; copper(II) sulfate [PMID 19549813]; coumestrol [PMID 19167446]; cyclosporin A [PMID 20106945, 25562108]; dioxygen [PMID 26516004]; folic acid [PMID 21867686, 25629700]; fulvestrant [PMID 31601247]; hydralazine [PMID 17183730]; lead(0) [PMID 28903495]; ozone [PMID 35430440]; sodium arsenite [PMID 28595984, 34032870].
ICMT is affected by tert-butyl hydroperoxide [PMID 15336504]; valproic acid [PMID 17183730, 21427059, 23179753, 29154799].
ICMT is in a complex with RORA.